A drug

Properties
  Formula: C14H23NO2
  Exact mass: 237.1729
  Mol weight: 237.34

Efficacy
  Antiseborrheic

Name of this drug: Piroctone (USAN/INN)
KEGG drug D05504

Comment
  Chemical structure group: DG02900

Cross-references
  CAS: 50650-76-5
  PubChem: 47207173
  ChEBI: 59009
  LigandBox: D05504
  J-GLOBAL: J10.219I
